Curated chemical-gene interactions, Comparative Toxicogenomics Database
Organism: Mus musculus

The compound results in increased expression of mRNA:
- Gclc, Hmox1, Il6, Nos2, Nqo1 (PMID 31029725)

The compound results in increased expression of protein:
- Hmox1 (PMID 31029725)

The compound results in increased phosphorylation of protein:
- Mapk8 (PMID 31029725)

The compound affects the localization of protein:
- Nfe2l2 (PMID 31029725)

Interactions in context:
- Acetylcysteine inhibits the reaction [the compound results in increased expression of GCLC mRNA] (PMID 31029725)
- SB 203580 inhibits the reaction [the compound results in increased expression of GCLC mRNA] (PMID 31029725)
- Acetylcysteine inhibits the reaction [the compound results in increased expression of HMOX1 mRNA] (PMID 31029725)
- NFE2L2 protein affects the reaction [the compound results in increased expression of HMOX1 protein] (PMID 31029725)
- SB 203580 inhibits the reaction [the compound results in increased expression of HMOX1 mRNA] (PMID 31029725)
- the compound inhibits the reaction [lipopolysaccharide, Escherichia coli O111 B4 results in increased secretion of IL1B protein] (PMID 31029725)
- the compound inhibits the reaction [lipopolysaccharide, Escherichia coli O111 B4 results in increased secretion of IL6 protein] (PMID 31029725)
- NFE2L2 protein affects the reaction [the compound results in increased expression of IL6 mRNA] (PMID 31029725)
- the compound inhibits the reaction [lipopolysaccharide, Escherichia coli O111 B4 results in increased phosphorylation of MAPK1 protein] (PMID 31029725)
- the compound inhibits the reaction [lipopolysaccharide, Escherichia coli O111 B4 results in increased phosphorylation of MAPK3 protein] (PMID 31029725)
- the compound inhibits the reaction [lipopolysaccharide, Escherichia coli O111 B4 results in increased phosphorylation of MAPK8 protein] (PMID 31029725)
- NFE2L2 protein affects the reaction [the compound results in increased expression of NOS2 mRNA] (PMID 31029725)
- NFE2L2 protein affects the reaction [the compound results in increased expression of TNF mRNA] (PMID 31029725)
- SB 203580 inhibits the reaction [the compound affects the localization of NFE2L2 protein] (PMID 31029725)
- the compound inhibits the reaction [lipopolysaccharide, Escherichia coli O111 B4 affects the expression of and affects the stability of NFKBIA protein] (PMID 31029725)
- Acetylcysteine inhibits the reaction [the compound results in increased expression of NQO1 mRNA] (PMID 31029725)
- SB 203580 inhibits the reaction [the compound results in increased expression of NQO1 mRNA] (PMID 31029725)
- the compound inhibits the reaction [lipopolysaccharide, Escherichia coli O111 B4 results in increased secretion of TNF protein] (PMID 31029725)

Effects on cell and tissue processes:
- the compound inhibits the reaction [lipopolysaccharide, Escherichia coli O111 B4 results in increased nitric oxide transport], in RAW 264.7 Cells, Extracellular Space (PMID 31029725)
- the compound inhibits the reaction [[lipopolysaccharide, Escherichia coli O111 B4 results in increased nitric oxide transport] which results in increased secretion of Nitric Oxide], in RAW 264.7 Cells, Extracellular Space (PMID 31029725)
- the compound results in increased reactive oxygen species biosynthetic process, in RAW 264.7 Cells, Intracellular Space (PMID 31029725)
- Acetylcysteine inhibits the reaction [the compound results in increased reactive oxygen species biosynthetic process], in RAW 264.7 Cells, Intracellular Space (PMID 31029725)

Compound: 2',4'-dihydroxy-6'-methoxy-3',5'-dimethylchalcone (MeSH C501649)
